Reaction: H(+) (MNXM1) + NADPH (MNXM738702) + trans-hexatriaconta-2-enoyl-CoA (MNXM819346) = NADP(+) (MNXM5) + hexatriacontanoyl-CoA (MNXM819343)
Mass and charge balanced.
Compounds:
- H(+) (MNXM1; mnx:PROTON), H, charge 1, SMILES [H+]
- NADPH (MNXM738702; chebi:57783), C21H26N7O17P3, charge -4, SMILES NC(=O)C1=CN([C@@H]2O[C@H](COP(=O)([O-])OP(=O)([O-])OC[C@H]3O[C@@H](N4C=NC5=C4N=CN=C5N)[C@H](OP(=O)([O-])[O-])[C@@H]3O)[C@@H](O)[C@H]2O)C=CC1
- trans-hexatriaconta-2-enoyl-CoA (MNXM819346; metacycM:CPD-22023), C57H100N7O17P3S, charge -4, SMILES CCCCCCCCCCCCCCCCCCCCCCCCCCCCCCCCC/C=C/C(=O)SCCNC(=O)CCNC(=O)[C@H](O)C(C)(C)COP(=O)([O-])OP(=O)([O-])OC[C@H]1O[C@@H](N2C=NC3=C2N=CN=C3N)[C@H](O)[C@@H]1OP(=O)([O-])[O-]
- NADP(+) (MNXM5; chebi:58349), C21H25N7O17P3, charge -3, SMILES NC(=O)C1=CC=C[N+]([C@@H]2O[C@H](COP(=O)([O-])OP(=O)([O-])OC[C@H]3O[C@@H](N4C=NC5=C4N=CN=C5N)[C@H](OP(=O)([O-])[O-])[C@@H]3O)[C@@H](O)[C@H]2O)=C1
- hexatriacontanoyl-CoA (MNXM819343; metacycM:CPD-22020), C57H102N7O17P3S, charge -4, SMILES CCCCCCCCCCCCCCCCCCCCCCCCCCCCCCCCCCCC(=O)SCCNC(=O)CCNC(=O)[C@H](O)C(C)(C)COP(=O)([O-])OP(=O)([O-])OC[C@H]1O[C@@H](N2C=NC3=C2N=CN=C3N)[C@H](O)[C@@H]1OP(=O)([O-])[O-]

The same reaction in each source database:
- MetaCyc: hexatriacontanoyl-CoA + NADP+ <= trans-hexatriaconta-2-enoyl-CoA + NADPH + H+

Names: very-long-chain enoyl-CoA reductase
EC numbers: 1.3.1.93 (very-long-chain enoyl-CoA reductase)
Source identifiers: MetaCyc RXN-20351
MetaNetX MNXR164761
